MNXR150054: calycosin,[reduced NADPH---hemoprotein reductase]:oxygen oxidoreductase (methylenedioxy-bridge-forming)

Reaction: calycosin (MNXM1815) + [Reduced NADPH---hemoprotein reductase] (MNXM728239) + O2 (MNXM735438) = pseudobaptigenin (MNXM3346) + [Oxidized NADPH---hemoprotein reductase] (MNXM729103) + 2 H2O (WATER)
Not balanced or not checked.
Compounds:
- calycosin (MNXM1815; chebi:77992), C16H11O5, charge -1, SMILES COC1=C(O)C=C(C2=COC3=C(C=CC([O-])=C3)C2=O)C=C1
- [Reduced NADPH---hemoprotein reductase] (MNXM728239; keggC:C03024)
- O2 (MNXM735438; chebi:15379), O2, charge 0, SMILES O=O
- pseudobaptigenin (MNXM3346; chebi:78327), C16H9O5, charge -1, SMILES O=C1C(C2=CC3=C(C=C2)OCO3)=COC2=CC([O-])=CC=C12
- [Oxidized NADPH---hemoprotein reductase] (MNXM729103; keggC:C03161)
- H2O (WATER; mnx:WATER), H2O, charge 0, SMILES [H]O[H]
EC numbers: 1.14.19.63 (pseudobaptigenin synthase)

The same reaction in each source database:
- KEGG R07745 (calycosin,[reduced NADPH---hemoprotein reductase]:oxygen oxidoreductase (methylenedioxy-bridge-forming)): Calycosin + [Reduced NADPH---hemoprotein reductase] + Oxygen <=> Pseudobaptigenin + [Oxidized NADPH---hemoprotein reductase] + 2 H2O
